MNXR154646: Aminopeptidase

Reaction: L-aspartate + glycine = Gly asp L + H2O
Not balanced or not checked.
Compounds:
- L-aspartate (MNXM1364497; chebi:29991), C4H6NO4, charge -1, SMILES [NH3+][C@@H](CC(=O)[O-])C(=O)[O-]
- glycine (MNXM29; chebi:57305), C2H5NO2, charge 0, SMILES [NH3+]CC(=O)[O-]
- Gly asp L (MNXM731368; biggM:gly_asp__L)
- H2O (WATER; mnx:WATER), H2O, charge 0, SMILES [H]O[H]

The same reaction in each source database:
- BiGG AMPEP10 (Aminopeptidase): L-Aspartate + Glycine = H2O H2O + Gly asp L C6H9N2O5
